PYGO1 (pygopus homolog 1 (Drosophila))
Signalling relations curated in SPIKE. Organism: Homo sapiens.

- Interacts with: SPTBN1 (Y2H) [PMID 20936779]; LENG8 (Y2H) [PMID 20936779]